EC 2.3.1.149: platelet-activating factor acetyltransferase

Other names: PAF acetyltransferase
Class: Transferases (EC 2.-.-.-) > Acyltransferases (EC 2.3.-.-) > Transferring groups other than amino-acyl groups (EC 2.3.1.-)
Reaction catalysed:
- a 1-organyl-2-lyso-sn-glycero-3-phospholipid + a 1-O-alkyl-2-acetyl-sn-glycero-3-phosphocholine = a 1-organyl-2-acetyl-sn-glycero-3-phospholipid + a 1-O-alkyl-sn-glycero-3-phosphocholine
Rhea reactions: a 1-organyl-2-lyso-sn-glycero-3-phospholipid + a 1-O-alkyl-2-acetyl-sn-glycero-3-phosphocholine = a 1-organyl-2-acetyl-sn-glycero-3-phospholipid + a 1-O-alkyl-sn-glycero-3-phosphocholine (RHEA:11048)
Comments:
- Catalyzes the transfer of the acetyl group from 1-alkyl-2-acyl-sn-glycero-3-phosphocholine (platelet-activating factor) to the sn-2 position of lyso-glycerophospholipids containing ethanolamine, choline, serine, inositol or phosphate groups at the sn-3 position as well as to sphingosine and long-chain fatty alcohols.
- The organyl group can be alkyl, acyl or alk-1-enyl (sometimes also collectively referred to as 'radyl').

Swiss-Prot proteins (4 in 4 organisms):
- Bos taurus (Bovine): PAFAH2 (P79106)
- Homo sapiens (Human): PAFAH2 (Q99487)
- Mus musculus (Mouse): Pafah2 (Q8VDG7)
- Rattus norvegicus (Rat): Pafah2 (P83006)
